Hypothesis on signal transduction in trypanosomatids
T. cruzi DNA polymerase beta (Tcpolβ) is phosphorylated in vitro by CK1, CK2 and TcAUK1 leading to the potentiation of its DNA synthesis activity. Edio Maldonado, et al. PLoS Negl Trop Dis. 2021 Jul;15(7):e0009588. PMC8312956, F7

Extracellular and/or intracellular signals can trigger protein kinase cascades, which can modify key downstream regulatory or effector molecules involved in DNA replication, mRNA splicing, mRNA turnover, mRNA translation, DNA repair, cell cycle and other fundamental biological processes. Trypanosomatids must heavily rely on phosphorylation of those key downstream effector molecules to regulate their biological processes. As an example, in T. cruzi, the ROS signal could be sensed on the membrane or travels the cytoplasmic membrane and then start a signal transduction pathway, involving CK1 and/or CK2, which can phosphorylate Tcpolβ modifying its DNA synthesis activity. Parasite secreted CK1 and CK2 (sCK1; sCK2) can enhance the virulence of some trypanosomatid strains, as they stimulate the association of macrophage and parasite cells. This hypothesis is easily testable by the use of well characterized pharmacological inhibitors to test their effects on the protein kinases and then on trypanosomatid biological processes. Alternatively, genetic approaches can be used to assay gene function, such as knockdown by RNA interference or gene knockout by CRISP/Cas-9 approaches. TcAUK1 has been located inside the mitochondrion together with Tcpolβ and it could directly modify its polymerase activity.

Candidate Homo sapiens genes, from OCR of the figure and alias matching: CSNK1A1, KRT1, CSNK1A1L, ERVK-9, ERVK-11, ERVK-19, CSNK2A1, CSNK2A2, CSNK2B
